# Mammary Carcinoma, Animal
Organism: Homo sapiens
Source: DisGeNet, disease

Members (138):
ACSL1, ACTB, ACTG1, ACTN4, ADCY5, ALCAM, ANXA1, ANXA2, ANXA4, APC, AQP1, BASP1, BRCA1, CAPZB, CASK, CCND1, CCNH, CDC42, CDH1, CDK4, CDS1, CNN3, COL5A1, COMT, CORO1A, CSN2, CSN3, DBI, DES, DUSP6, EEF1A1, EFEMP1, EGFR, EIF5A, ENO1, EPCAM, EPHX1, ERBB2, ESR1, ESR2, EZR, FABP4, FN1, FURIN, G0S2, GATA3, GATM, GDA, GGT1, GLYCAM1
GNAI2, GSS, H3-3A, HBA2, HNRNPA1, HRAS, ID3, ID4, IL6ST, INSIG1, KITLG, KNG1, KRT5, KRT71, LGALS7B, LIN7A, LPL, LSR, MDH2, MGP, MIF, MPZL1, MRC2, NDN, NSMF, PADI4, PDGFA, PEBP1, PGAM1, PGR, PHB1, PIK3R1, PKM, PLK2, PPARA, PRDX2, PRL, PRLR, PSMA4, PSME1, PTBP1, PTGER1, PTGS1, PTN, RAN, RASA1, RASGRF2, RASSF1, RB1, RBP1
RBP4, RCN1, RPL3, RPL6, RPS14, S100A6, S100A8, S1PR1, SCARB1, SCD, SELENOP, SGK1, SLC12A2, SLC25A10, SNCG, SNRPD3, SOX9, SPINT2, SRSF2, STAT3, STAT5A, STMN1, TF, TGFA, THRSP, TKT, TLE4, TMEM37, TP53I3, TPM3, TRPS1, TSC22D1, TUBB2B, UBE2I, UCP2, VAMP8, XDH, YWHAZ